Curated chemical-gene interactions, Comparative Toxicogenomics Database
Organism: Diplodus cervinus

The compound results in decreased activity of protein:
- TXN (PMID 21168431)

Effects on cell and tissue processes:
- the compound results in decreased thioredoxin-disulfide reductase activity, in Kidney (PMID 22888199)
- the compound results in decreased thioredoxin-disulfide reductase activity, in Liver (PMID 22888199)

Compound: Methylmercury Compounds (MeSH D008767)
